beta-Citryl-L-glutamate (cpd31340) in ModelSEED biochemistry

formula C11H11NO10, charge -4, mass 321.0696; SMILES O=C([O-])CC[C@H](NC(=O)C(O)(CC(=O)[O-])CC(=O)[O-])C(=O)[O-]; InChIKey GAQNUGISBQJMKO-YFKPBYRVSA-J

Synonyms: 3-{[(1S)-1,3-dicarboxylatopropyl]carbamoyl}-3-hydroxypentanedioate; beta-Citrylglutamate; beta-citrylglutamate

KEGG C20775; MetaCyc CPD-16470; ChEBI 76942

Formed in:
- ATP + L-Glutamate + Citrate <=> ADP + Phosphate + H+ + beta-Citryl-L-glutamate (rxn40419, EC 6.3.1.17)
- H2O [inside] + ATP [inside] + beta-Citryl-L-glutamate [inside] => ADP [inside] + Phosphate [inside] + H+ [inside] + beta-Citryl-L-glutamate [outside] (rxn56155)
Consumed in:
- H2O + beta-Citryl-L-glutamate <=> L-Glutamate + Citrate (rxn58247)